Relations of Homo sapiens NT5C in Comparative Toxicogenomics Database, through Pathway Commons

NT5C is affected by (+)-catechin [PMID 24763279]; 2,4-dibromophenyl 2,4,6-tribromophenyl ether [PMID 31675489]; 2-palmitoylglycerol [PMID 37199045]; 3,3',5,5'-tetrabromobisphenol A [PMID 31675489]; Arsenic Trioxide [PMID 21461292]; FR900359 [PMID 37730182]; N(alpha)-methyl-L-tryptophan [PMID 31054353]; acrylamide [PMID 32763439]; aristolochic acid A [PMID 33212167]; benzo[a]pyrene [PMID 20106945, 27901495, 33278487]; bisphenol A [PMID 31675489]; calcium dichloride [PMID 25824407]; cisplatin [PMID 27392435]; copper(II) sulfate [PMID 19549813]; coumarin [PMID 35688186]; cyclosporin A [PMID 27989131]; decabromodiphenyl ether [PMID 31675489]; genistein [PMID 22228119]; ivermectin [PMID 32959892]; lead(0) [PMID 28903495]; methylarsonous acid [PMID 24625837]; paracetamol [PMID 22230336, 33387578]; perfluorohexanesulfonic acid [PMID 25812627]; perfluorononanoic acid [PMID 25812627]; perfluorooctane-1-sulfonic acid [PMID 25812627].
NT5C is affected by perfluorooctanoic acid [PMID 25812627]; silicon dioxide [PMID 23806026]; valproic acid [PMID 25979313].